Protein complexes predicted from mass spectrometry experiments, hu.MAP 3.0, confidence level 6 of 6 (1 is the highest)
Organism: Homo sapiens

Complex 12761.1: AFP, HIBADH, ASTE1, KBTBD8, DCUN1D4, ADCY10, ZNF692, BAZ2A
Complex 12762.1: PALM3, CD69, PPP1R16A
Complex 12763.1: GAP43, HORMAD2, SAP30BP
Complex 12764.1: ZBED4, LDLRAD1, SCARF2, DUOX1
Complex 12765.1: TNNC2, CD300C, DTD1, MAML1
Complex 12766.1: SLC26A4, KIF20A, POLA1, TPR, MAD2L1BP, PRMT2IP, EPM2AIP1, PYROXD1, CDCA7L, PRR12, MAD1L1
Complex 12767.1: TLR5, DSTYK, SERHL2, PTRH2
Complex 12768.1: AP4M1, CLEC4G, KNDC1, TEPSIN, SUV39H2, AP4E1, AP4S1, AP4B1
Complex 12769.1: SCN5A, FGF13
Complex 12770.1: HSD11B2, LIPE, MEST
Complex 12771.1: LCN2, ITGA9, NFAM1
Complex 12772.1: ACOT7, BHLHE40, HIVEP1, CDC25A, CDC25B, HIVEP2, CDC34, RASSF2, TFAP4, EML5, STK4, STK3, PDCD4, EGFLAM, RASSF6, UBE2R2, USP37, RASSF3, SLC25A43, STARD8, MLPH, TRIM9, TRPV6, RASSF1, FBXW11, NUDC, BTRC
Complex 12773.1: BMP15, CALCA, DCAF6, CALN1
Complex 12774.1: OMA1, CNPPD1, DNAH17
Complex 12775.1: DBT, GATM, PPM1K, PTGR3, MCEE, LIPT1
Complex 12776.1: ALAS1, FPGS, THEM4, PDSS1, PDSS2
Complex 12777.1: SELE, DIP2B
Complex 12778.1: PSMC3, EIF2D, STKLD1, MARK4
Complex 12779.1: F11, BRME1, TMPRSS6
Complex 12780.1: ODAD3, RNF187, TRIM44, DACH2, FAM193B, TRIM10, DACH1, TRIM17
Complex 12781.1: ARHGEF11, FAM124B
Complex 12782.1: RNF123, PNPLA1, UBAC1, REG4
Complex 12783.1: DHPS, ARHGAP15
Complex 12784.1: PMFBP1, SNRK, CAMK2A
Complex 12785.1: NUDT3, SERPINB2, P31941, P57059, KLF16, SIK2
Complex 12786.1: MFAP5, CES3
Complex 12787.1: ZBTB14, RAD1, HUS1, RAD17, HUS1B, RAD9A, RHNO1
Complex 12788.1: INS, ACHE, PRSS12, MFAP5, B4GALNT4, SEMA3G
Complex 12789.1: FAM9A, NAP1L3, PLCD4, NAP1L2
Complex 12790.1: TTC4, ZNF532, MTRF1L, HEMK1
Complex 12791.1: TTLL1, TPGS2, SANBR, TPGS1, LRRC49, TBC1D19, SAMD12, NICN1, GBA3, CSTPP1
Complex 12792.1: PROC, UQCC5
Complex 12793.1: ZNF260, NICOL1, NELL1
Complex 12794.1: RAB5A, ZBTB49
Complex 12795.1: SCN9A, ORMDL2, ORMDL3, CRELD1, TMEM14C
Complex 12796.1: CLEC12B, PKDCC, GPC2, TP53I13, COQ2, GASK1A, GPC6
Complex 12797.1: SLC51B, PRR15
Complex 12798.1: SPIN2A, Q9Y6F7
Complex 12799.1: DLL1, POU6F2, EBF2
Complex 12800.1: ARHGDIA, PARK7
